Curbing autophagy and histone deacetylases to kill cancer cells
Curbing autophagy and histone deacetylases to kill cancer cells. Noor Gammoh, et al. Autophagy. 2012 Oct 1;8(10):1521-1522. PMC3973656, F1

Figure 1. HDAC inhibitor-induced autophagy and cell death. HDAC inhibitors can induce autophagy by inactivating MTORC1 and consequently activating the upstream component of the autophagy pathway, the ULK1 complex. Additionally, HDAC inhibition can also lead to the transcriptional upregulation of LC3, and possibly enhanced acetylation of autophagy proteins, such as ULK1, ATG3 and ATG7. These events may further augment autophagy once autophagy is activated through the ULK1 complex. Autophagy in turn plays a survival role in attenuating both apoptotic and nonapoptotic cell death induced by HDAC inhibitors.

Text mining of the figure suggests these Homo sapiens genes: ULK1, ATG3, ATG7
